RHEA:56984: (2E,6E)-farnesyl diphosphate + H2O = (6E)-nerolidol + diphosphate

Left side:
- (2E,6E)-farnesyl diphosphate [2-trans,6-trans-farnesyl diphosphate(3−)]: CHEBI:175763; formula C15H25O7P2, charge -3; SMILES CC(C)=CCC/C(C)=C/CC/C(C)=C/COP(=O)([O-])OP(=O)([O-])[O-]
- H2O [water]: CHEBI:15377; formula H2O, charge 0; SMILES O
Right side:
- (6E)-nerolidol: CHEBI:141283; formula C15H26O, charge 0; SMILES C=CC(C)(O)CC/C=C(\C)CCC=C(C)C
- diphosphate [diphosphate(3−)]: CHEBI:33019; formula HO7P2, charge -3; SMILES O=P([O-])([O-])OP(=O)([O-])O
Reaction SMILES (left to right): CC(C)=CCC/C(C)=C/CC/C(C)=C/COP(=O)([O-])OP(=O)([O-])[O-].[H]O[H]>>C=CC(C)(O)CC/C=C(\C)CCC=C(C)C.O=P([O-])([O-])OP(=O)([O-])O
Status: approved, chemically balanced.
General form of 2 reaction(s):
- (2E,6E)-farnesyl diphosphate + H2O = (3S,6E)-nerolidol + diphosphate (RHEA:27530)
- (2E,6E)-farnesyl diphosphate + H2O = (3R,6E)-nerolidol + diphosphate (RHEA:27534)

Enzymes curated in Swiss-Prot (8 proteins, 6 organisms):
- Cannabis sativa (Hemp) (Marijuana): TPS18VF, (E)-nerolidol synthase TPS18VF (A0A4Y5QWA6; physiological direction left-to-right; experimental; PMID:31138625); TPS19BL, (E)-nerolidol synthase TPS18VF (A0A4Y5QZ62; physiological direction left-to-right; experimental; PMID:31138625)
- Dictyostelium discoideum (Social amoeba): TPS4, Terpene synthase 4 (Q75J90; physiological direction left-to-right; experimental; PMID:27790999)
- Melampsora larici-populina (strain 98AG31 / pathotype 3-4-7) (Poplar leaf rust fungus): ILTPS2, IDS-like terpene synthase 2 (A0A858E4Y6; physiological direction left-to-right; experimental; PMID:32913319)
- Melampsora lini (Rust fungus) (Xyloma lini): ILTPS1, IDS-like terpene synthase 1 (A0A858E7J4; physiological direction left-to-right; experimental; PMID:32913319); ILTPS3, IDS-like terpene synthase 3 (A0A858E899; physiological direction left-to-right; experimental; PMID:32913319)
- Solanum lycopersicum (Tomato) (Lycopersicon esculentum): TPS5, (R)-linalool synthase TPS5, chloroplastic (Q1XBU5; experimental; PMID:17440821)
- Streptomyces clavuligerus: SCLAV_p1185, R-linalool synthase (D5SL78; experimental; PMID:28966840)

Literature: PMID:27790999, PMID:26936952, PMID:28966840
